STIM2 (Homo sapiens): relations recorded in Comparative Toxicogenomics Database
Gene-to-gene relations here were derived automatically, often by joining two papers through a shared chemical. They need not mean that one gene acts on the other.

STIM2 has its expression controlled by INS [PMID 28628672].
STIM2 is affected by 2,3,7,8-tetrachlorodibenzodioxine [PMID 20106945, 21632981, 28922406]; 3-isobutyl-1-methyl-7H-xanthine [PMID 28628672]; Arsenic [PMID 25304211]; FR900359 [PMID 37730182]; Lactic Acid [PMID 30851411]; N(alpha)-methyl-L-tryptophan [PMID 31054353]; aflatoxin B1 [PMID 27153756]; aristolochic acid A [PMID 33212167]; atrazine [PMID 22378314]; benzo[a]pyrene [PMID 21632981]; bisphenol A [PMID 25181051, 28628672, 30816183, 32528016, 33670352]; bortezomib [PMID 20977926]; caffeine [PMID 35688186]; coumarin [PMID 35688186]; dexamethasone [PMID 28628672]; doxorubicin [PMID 29803840]; hydrogen peroxide [PMID 18951874]; indometacin [PMID 28628672]; ivermectin [PMID 32959892]; lead(0) [PMID 28903495]; methylmercury chloride [PMID 28001369]; paracetamol [PMID 21420995, 33387578]; pentanal [PMID 26079696]; quercetin [PMID 21632981]; thimerosal [PMID 27188386].
STIM2 is affected by urethane [PMID 28818685]; valproic acid [PMID 23179753, 25979313, 28001369, 29154799].